# heme ligase
EC 4.99.1.8
Class: Lyases > Other lyases > Sole sub-subclass for lyases that do not belong in the other subclasses
Systematic name: Fe3+:ferriprotoporphyrin IX ligase (beta-hematin-forming)
Also called: heme detoxification protein; HDP; hemozoin synthase

Reaction
2 ferriprotoporphyrin IX = beta-hematin

Substrates
ferriprotoporphyrin IX

Products
beta-hematin

Comment
This heme detoxifying enzyme is found in Plasmodium parasites and converts toxic heme to crystalline hemozoin. These organisms lack the mammalian heme oxygenase for elimination of heme.

Orthologs
heme ligase (HDP, K17949)

History
EC 4.99.1.8 created 2009

References
Jani D et al. HDP-a novel heme detoxification protein from the malaria parasite. PLoS Pathog 4:e1000053 (2008) PMID:18437218
